Atp5f1e (MGI:MGI:1855697)
Organism: Mus musculus
Type: Gene Ontology causal activity model

Annotated activities:
- Atp5f1e has P-type proton-exporting transporter activity [sequence alignment: PMID 10727396]
- Atp5f1e acts causally upstream of or within proton motive force-driven ATP synthesis [sequence alignment: PMID 10727396]
Other statements:
- Atp5f1e (located in mitochondrial inner membrane) [high throughput direct assay: PMID 12865426]
- Atp5f1e (located in mitochondrion (part of brain)) [high throughput direct assay: PMID 14651853]
- Atp5f1e (located in mitochondrion (part of heart)) [high throughput direct assay: PMID 14651853]
- Atp5f1e (located in mitochondrion (part of liver)) [high throughput direct assay: PMID 14651853]
- Atp5f1e (located in mitochondrion (part of metanephros)) [high throughput direct assay: PMID 14651853]
- Atp5f1e (located in mitochondrion) [high throughput direct assay: PMID 18614015]
- Atp5f1e (part of proton-transporting ATP synthase complex) [sequence alignment: PMID 10727396]